Regulon: CodY regulon
Species: Staphylococcus carnosus subsp. carnosus TM300
Database: RegPrecise 3
Biological process: Amino acid metabolism
Effector: Branched-chain amino acids
Regulator family: CodY
Regulator locus tag: Sca_0890
Regulog: CodY - Staphylococcaceae
Regulator type: Transcription factor
Regulation mode: repressor
Size: 120 genes in 51 operons
Method: comparative genomics reconstruction; positions are relative to the first gene's start codon

Regulated operons:
- pycA. Site: AAAATTCAAATAATT at -34 (score 4.6). Genes: pycA (Sca_0740): pyruvate carboxylase.
- patA. Site: TTTATTCTAAAATTT at -108 (score 4.2). Genes: patA (Sca_0656): putative aminotransferase A.
- opuCA-opuCB-opuCC-opuCD-SE0226. Site: ATTTGTCTGAATATT at -517 (score 4.7). Genes: opuCA (Sca_1934): glycine betaine/carnitine/choline ABC transporter opuCA; opuCB (Sca_1933): glycine betaine/carnitine/choline ABC transporter opuCB; opuCC (Sca_1932): glycine betaine/carnitine/choline ABC transporter opuCC; opuCD (Sca_1931): glycine betaine/carnitine/choline ABC transporter opuCD; SE0226 (Sca_1930): putative esterase.
- oppB-oppC-oppD-oppF-oppA. Sites: AATATTCTAAAAATT at -113 (score 5.2); AATATTAAAATATTT at -65 (score 4.2); ATATTTCTGAAAATT at -56 (score 4.9). Genes: oppB (Sca_0588): oligopeptide ABC transporter permease protein OppB; oppC (Sca_0589): oligopeptide ABC transporter permease protein OppC; oppD (Sca_0590): oligopeptide ABC transporter ATP-binding protein OppD; oppF (Sca_0591): oligopeptide ABC transporter ATP-binding protein OppF; oppA (Sca_0592): oligopeptide ABC transporter OppA oligopeptide-binding protein.
- mtnE. Site: AAATGTCAGAATTTT at -257 (score 4.4). Genes: mtnE (Sca_0010): transaminase MtnE involved in methionine biosynthesis via salvage pathway.
- ddh2. Sites: AATTATCTGAATTTT at -116 (score 4.7); TTTATTCAAAAAAAT at -57 (score 4.2). Genes: ddh2 (Sca_1975): D-lactate dehydrogenase.
- metN-metP-metQ. Sites: ATTTATTAGAAAATT at -282 (score 4.7); AAAATTTAAAATAGT at -273 (score 4.2). Genes: metN (Sca_0455): Methionine ABC transporter, ATP-binding protein; metP (Sca_0456): Methionine ABC transporter, permease protein; metQ (Sca_0457): Methionine ABC transporter, methionine-binding lipoprotein.
- metC-metF-metE-mdh. Site: ATTATTCTGAAAATT at -574 (score 5.1). Genes: metC (Sca_0014): cystathionine gamma-synthase; metF (Sca_0013): 5,10-methylenetetrahydrofolate reductase protein; metE (Sca_0012): 5-methyltetrahydropteroyltriglutamate-homocysteine methyltransferase; mdh (Sca_0011): hypothetical metal-dependent hydrolase.
- lysC-asd-dapA-dapB-dapD-ykuR-dapX-lysA. Site: AAATTTCTAAAAATC at -340 (score 4.3). Genes: lysC (Sca_1037): aspartokinase II; asd (Sca_1038): aspartate semialdehyde dehydrogenase; dapA (Sca_1039): dihydrodipicolinate synthase; dapB (Sca_1040): dihydrodipicolinate reductase; dapD (Sca_1041): tetrahydrodipicolinate acetyltransferase; ykuR (Sca_1042): peptidase (peptidase family M20/M25/M40); dapX (Sca_1043): alanine racemase; lysA (Sca_1044): diaminopimelate decarboxylase.
- ltaE. Site: AATTTTCTGAATATT at -101 (score 5.3). Genes: ltaE (Sca_1514): low specificity L-threonine aldolase.
- katA. Site: ATTATTCTAAATAAG at -28 (score 4.1). Genes: katA (Sca_2336): catalase.
- ilvE. Sites: ATTTTTTTAAATTTT at -101 (score 4.5); AATTTTCTAAAAACT at -92 (score 4.8). Genes: ilvE (Sca_0215): branched-chain amino acid aminotroansferase.
- ilvC-leuA-leuB-leuC-leuD-ilvA. Site: AAAATTCTAAATATT at -52 (score 4.8). Genes: ilvC (Sca_1562): alpha-keto-beta-hydroxylacil reductoisomerase; leuA (Sca_1563): 2-isopropylmalate synthase; leuB (Sca_1564): 3-isopropylmalate dehydrogenase; leuC (Sca_1565): 3-isopropylmalate dehydratase large subunit; leuD (Sca_1566): 3-isopropylmalate dehydratase small subunit; ilvA (Sca_1567): thereonine dehydratase.
- ilvD-ilvB-ilvH. Sites: AATTTTAAAAAAATT at -316 (score 4.8); AAAATTCTAATAAAT at -307 (score 4.3). Genes: ilvD (Sca_1559): dihydroxy-acid dehydratase; ilvB (Sca_1560): acetolactate synthase large subunit; ilvH (Sca_1561): acetolactate synthase small subunit.
- hom-thrC-thrB-SA1167. Sites: AAATTTCAACATATT at -127 (score 4.2); AATTTTTTGAACTTT at -109 (score 4.4). Genes: hom (Sca_0970): homoserine dehydrogenase; thrC (Sca_0971): threonine synthase; thrB (Sca_0972): homoserine kinase; SA1167 (Sca_0973): putative hydrolase of the HAD superfamily.
- hmrA/SA1934. Site: AATTTATTAAATTTT at -176 (score 4.1). Genes: hmrA/SA1934 (Sca_1636): N-acyl-L-amino acid amidohydrolase / hypothetical protein.
- hisZ-hisG-hisD-hisC-hisB-hisH-hisA-hisF-hisI. Sites: ATTTTTATTAATATT at -125 (score 4.2); AATATTCAGAATTTT at -116 (score 5). Genes: hisZ (Sca_0637): ATP phosphoribosyltransferase regulatory subunit; hisG (Sca_0636): ATP phosphoribosyltransferase; hisD (Sca_0635): histidinol dehydrogenase; hisC (Sca_0634): histidinol-phosphate aminotransferase; hisB (Sca_0633): imidazoleglycerol-phosphate dehydratase; hisH (Sca_0632): imidazole glycerol phosphate synthase glutamine amidotransferase subunit; hisA (Sca_0631): phosphoribosylformimino-5-aminoimidazole carboxamide ribotide isomerase; hisF (Sca_0630): imidazoleglycerol-phosphate synthase; hisI (Sca_0629): putatve histidine biosynthesis bifunctional protein HisIE.
- gltC. Sites: AATTTTCAGATTTTT at -113 (score 4.7); ATTATTCTAATTATT at -39 (score 4.5). Genes: gltC (Sca_0104): transcription activator of glutamate synthase operon.
- gltB-gltD. Sites: AATAATTAGAATAAT at -117 (score 4.5); AAAAATCTGAAAATT at -43 (score 4.7). Genes: gltB (Sca_0105): glutamate synthase large subunit; gltD (Sca_0106): NADPH-dependent glutamate synthase beta subunit.
- glnR-glnA. Site: AATTTACAGAAAATT at -157 (score 4.8). Genes: glnR (Sca_0958): HTH-type transcriptional regulator GlnR; glnA (Sca_0957): glutamine synthetase.
- gabT. Site: AAATATCTGAAAATT at -127 (score 4.8). Genes: gabT (Sca_0283): 4-aminobutyrate aminotransferase.
- fmdA. Site: AAATTTCTGAATATT at -105 (score 5). Genes: fmdA (Sca_2142): putative formamidase.
- cysH. Site: TATTTTCAGACAATT at -80 (score 4.6). Genes: cysH (Sca_0058): 3'-phosphoadenosine 5'-phosphosulfate sulfotransferase.
- comK. Sites: AATATTCTGACTTTT at -145 (score 4.6); ACTTTTTAAAAAATA at -136 (score 4.1). Genes: comK (Sca_0642): competence transcription factor.
- capA-capB-capC-capD-capD-Sca_2352-Sca_2351-Sca_2350-capI-capO-Sca_2347-Sca_2346-Sca_2345-capM. Sites: AATAATTAGAAATTG at -118 (score 4.1); AAAAATTTGAAATTT at -81 (score 4.3). Genes: capA (Sca_2357): capsular polysaccharide synthesis enzyme Cap5A; capB (Sca_2356): capsular polysaccharide synthesis enzyme Cap5B; capC (Sca_2355): capsular polysaccharide synthesis enzyme Cap8C; capD (Sca_2354): capsular polysaccharide synthesis enzyme Cap5D; capD (Sca_2353): capsular polysaccharide synthesis enzyme Cap5D; Sca_2352: hypothetical protein; Sca_2351: hypothetical protein; Sca_2350: hypothetical protein; capI (Sca_2349): capsular polysaccharide synthesis enzyme Cap5I; capO (Sca_2348): capsular polysaccharide synthesis enzyme Cap8O; Sca_2347: hypothetical protein; Sca_2346: putative capsular polysaccharide biosynthesis protein; Sca_2345: hypothetical protein; capM (Sca_2344): capsular polysaccharide synthesis enzyme Cap5M.
- butA. Site: ATTATTCAGAAAATA at -68 (score 4.6). Genes: butA (Sca_0065): acetoin reductase.
- brnQ2. Site: AATATTCAGAAATTT at -53 (score 5). Genes: brnQ2 (Sca_0418): branched-chain amino acid transport system.
- braB. Site: AATTTTCAGAAAGTT at -96 (score 4.7). Genes: braB (Sca_1051): branched-chain amino acid transport system.
- artQ-artM. Sites: AAATTTCAGAAAATT at -83 (score 5.1); AAAATTTAAAAATTA at -74 (score 4). Genes: artQ (Sca_1432): Arginine ABC transport system ArtQ; artM (Sca_1431): Arginine ABC transport system ATP-binding protein ArtM.
- argG-argH. Site: AAAATTCTAACTATT at -33 (score 4.5). Genes: argG (Sca_0569): argininosuccinate synthase; argH (Sca_0568): argininosuccinate lyase.
- appA-appD-appF-appB-appC. Site: AATAGTCAGACAATT at -65 (score 4.6). Genes: appA (Sca_0936): oligopeptide transport system oligopeptide-binding protein AppA; appD (Sca_0937): oligopeptide transport system ATP-binding protein AppD; appF (Sca_0938): oligopeptide transport system ATP-binding protein AppF; appB (Sca_0939): oligopeptide transport system permease protein AppB; appC (Sca_0940): oligopeptide transport system permease protein AppC.
- acuA-acuC. Sites: ATAATTATGATAATT at -159 (score 4.1); ATAATTCTGATTTTT at -150 (score 4.2). Genes: acuA (Sca_1339): acetoin utilization protein; acuC (Sca_1340): putative acetoin utilization protein.
- acsA. Sites: AAAAATCAGAATTAT at -96 (score 4.2); AATTATCATAATTAT at -87 (score 4.1). Genes: acsA (Sca_1338): acetyl-CoA synthetase.
- aapA. Site: AATTTTCTTATAATT at -126 (score 4.6). Genes: aapA (Sca_1918): D-serine/D-alanine/glycine transporter.
- trpE-trpG-trpD-trpC-trpF-trpB-trpA. Site: CATTATTAAAAAATT at -464 (score 4.3). Genes: trpE (Sca_1012): anthranilate synthase component I; trpG (Sca_1013): anthranilate synthase component II; trpD (Sca_1014): anthranilate phosphoribosyltransferase; trpC (Sca_1015): indole-3-glycerol phosphate synthase; trpF (Sca_1016): phosphoriborylanthranilate isomerase; trpB (Sca_1017): tryptophan synthase beta subunit; trpA (Sca_1018): tryptophan synthase alpha subunit.
- tppB. Sites: AATATTCTGAAAATT at -114 (score 5.3); TATTTTAAGAAAATT at -88 (score 4.5). Genes: tppB (Sca_0374): di-tripepride ABC transporter.
- thrA. Sites: AAAGTTCAAAAAATT at -97 (score 4.4); AATATGTTGAAATTT at -79 (score 4.2). Genes: thrA (Sca_0969): aspartokinase III.
- SE2356. Site: AATAATATAAATATT at -34 (score 4.3). Genes: SE2356 (Sca_0040): putative 2-keto-4-pentenoate hydratase.
- SE0357-SE0356. Site: AATTTTCAAAAAAAT at -61 (score 5). Genes: SE0357 (Sca_0240): hypothetical protein; SE0356 (Sca_0239): hypothetical protein.
- Sca_1748-Sca_1747. Sites: AATATTTAGAAAATT at -90 (score 5.2); AAAATTATAAAAAAT at -81 (score 4.2). Genes: Sca_1748: hypothetical protein; Sca_1747: hypothetical protein.
- Sca_1398. Site: AATTTTCAAAATATT at -139 (score 5.2). Genes: Sca_1398: hypothetical protein.
- Sca_0238. Sites: AATATTCAGAATATT at -91 (score 5.2); AATATTTAAAATATA at -82 (score 4.5). Genes: Sca_0238: hypothetical protein.
- SA2357. Sites: CATATTTTGAAAATT at -282 (score 4.7); TATTATCAGAATATT at -69 (score 4.5). Genes: SA2357 (Sca_2043): putative regulatory protein.
- SA2261. Site: AATTTTCAGAATTAT at -83 (score 4.8). Genes: SA2261 (Sca_2265): putative aminobenzoyl-glutamate transport protein.
- SA2109. Sites: ATTATACTGAAAATT at -468 (score 4.4); AATATTCAAATAATA at -414 (score 4.4). Genes: SA2109 (Sca_1812): probable amino-acid or metabolite transporter.
- SA1544-serA. Site: TATTTTCAGAATATT at -55 (score 4.9). Genes: SA1544 (Sca_1329): putative phosphoserine transaminase; serA (Sca_1330): D-3-phosphoglycerate dehydrogenase.
- SA0883. Sites: AATTATAAAAATAAT at -178 (score 4.2); TATTTTTTAAAAAGT at -91 (score 4.1); AAAAGTCAGAATATT at -82 (score 4.6). Genes: SA0883 (Sca_0643): hypothetical protein.
- SA0601. Site: AATTTTCAGAATTAT at -120 (score 4.8). Genes: SA0601 (Sca_0294): hypothetical protein.
- SA0367. Site: AATATTTATATTATT at -140 (score 4.3). Genes: SA0367 (Sca_0041): putative NADPH-flavin oxidoreductase.
- SA0348. Sites: AATTTTCAGAATAAT at -192 (score 5.1); AATTTTTTGAATTTT at -115 (score 4.9). Genes: SA0348 (Sca_0015): putative transcriptional regulator.
- rocC. Sites: TTTTTTCAGAATTTT at -121 (score 4.3); AATTTTTTAAATTTT at -112 (score 4.7). Genes: rocC (Sca_0975): amino acid permease.
